Pathway figure: Metabolites, metabolic pathways and related metabolic genes that work in autophagy
Paper: Crosstalk between metabolism and cell death in tumorigenesis. Shichao Yang, et al. Mol Cancer. 2024;23(NA). PMC10993426, F7
Candidate Homo sapiens genes, from OCR of the figure and alias matching: DRAIC, ADIPOQ, STK11, GAPDH, SIRT1

Caption: Metabolites, metabolic pathways and related metabolic genes that work in autophagy. mTORC is an important negative regulator of autophagy, and many factors promote autophagy by inhibiting mTORC. Rasfonin regulates autophagy both through AKT and mTORC. Amino acid deprivation inhibits mTORC through p27, its combination with LAMTOR in turn accelerates autophagy. Hexokinase II can inhibit mTORC, thus promoting autophagy. AMPK can also inhibit mTORC under the regulation of lncRNA DRAIC. Under low energy state stimulation of AMPK can promote autophagy. The STK11/LKB1-AMPK axis also exerts a pro-autophagic effect by affecting AMPK. Glucose deprivation promotes nuclear translocation of GAPDH and binding to SITR1 via AMPK, which in turn promotes autophagy. The red boxes represent negative regulators and the green boxes represent positive regulators
